Caption: Biosynthetic pathway of organosulfur compounds in garlic.
Paper: Optimization of Extraction of Cycloalliin from Garlic (Allium sativum L.) by Using Principal Components Analysis. Hyun Jung Lee, et al. Prev Nutr Food Sci. 2016 Jun;21(2):138-146. PMC4935241, F1
Pathway figure: Biosynthetic pathway of organosulfur compounds in garlic
